Phosphoglycerate kinase (gene PGK, UniProt Q4JVJ3, HMDBP13048)

Organism: Corynebacterium jeikeium K411
EC: 2.7.2.3
Domains: PGK (PF00162)

Pathways:
Biosynthesis of amino acids (map01230); Biosynthesis of secondary metabolites (map01110); Carbon metabolism (map01200); glycolysis; Glycolysis / Gluconeogenesis (map00010); Microbial metabolism in diverse environments (map01120)

Gene Ontology:
Biological process: glycolysis
Cellular component: cytoplasm
Molecular function: ATP binding; phosphoglycerate kinase activity

References:
PMID 15968079